Aco2 (MGI:MGI:87880)
GO-CAM causal activity model. Organism: Mus musculus.

Annotated activities:
- Aco2 has aconitate hydratase activity [PMID 15317809]
- Aco2 has iron ion binding [GO_REF:0000008]
- Aco2 acts causally upstream of or within citrate metabolic process [GO_REF:0000008]
- Aco2 acts causally upstream of or within tricarboxylic acid cycle [GO_REF:0000008]
Other statements:
- Aco2 (located in mitochondrion (part of brain)) [PMID 14651853]
- Aco2 (located in mitochondrion (part of heart)) [PMID 14651853]
- Aco2 (located in mitochondrion (part of liver)) [PMID 14651853]
- Aco2 (located in mitochondrion (part of metanephros)) [PMID 14651853]
- Aco2 (located in mitochondrion) [PMID 18614015]